cis-37-C59oyl-ACP (cpd16929) in ModelSEED biochemistry

formula C70H135N2O9PRS, charge -1, mass 1211.0

Formed in:
- H2O + S-Adenosyl-L-methionine + cis-19-cis-37-C58oyl-ACP <=> S-Adenosyl-homocysteine + H+ + cis-37-C59oyl-ACP (rxn13494)
Consumed in:
- S-Adenosyl-L-methionine + cis-37-C59oyl-ACP <=> S-Adenosyl-homocysteine + H+ + cis-37-C60oyl-ACP (rxn13495)